Compound: N-Carbamoylputrescine
KEGG compound C00436

## Properties
* Formula: C5H13N3O
* Exact mass: 131.1059
* Mol weight: 131.18

## Reactions
* N-Carbamoylputrescine + H2O <=> Putrescine + CO2 + Ammonia (R01152, EC 3.5.1.53)
* Carbamoyl phosphate + Putrescine <=> Orthophosphate + N-Carbamoylputrescine (R01399, EC 2.1.3.6)
* Agmatine + H2O <=> N-Carbamoylputrescine + Ammonia (R01416, EC 3.5.3.12)

## Pathways
* Arginine and proline metabolism (map00330)
* Metabolic pathways (map01100)
* Biosynthesis of secondary metabolites (map01110)

## Classification
* Phytochemical compounds > Amino acid related compounds > Others > Amines

## Cross-references
* CAS: 6851-51-0
* PubChem: 3725
* KNApSAcK: C00001404
* NIKKAJI: J492.784B
